Organism: Saccharomyces cerevisiae (strain ATCC 204508 / S288c) (Baker's yeast)

Member: Acyl carrier protein, mitochondrial, gene ACP1 (YKL192C), UniProt P32463
  Location: Mitochondrion
  Function: Carrier of the growing fatty acid chain in fatty acid biosynthesis (By similarity). May be involved in the synthesis of very-long-chain fatty acids. Accessory and non-catalytic subunit of the mitochondrial membrane respiratory chain NADH dehydrogenase (Complex I), which functions in the transfer of electrons from NADH to the respiratory chain (By similarity).
Member: Very-long-chain 3-oxoacyl-CoA reductase, gene IFA38 (YBR159W), UniProt P38286, EC 1.1.1.330
  a very-long-chain (3R)-3-hydroxyacyl-CoA + NADP(+) = a very-long-chain 3-oxoacyl-CoA + NADPH + H(+) [RHEA:48680] PMID:12087109
  3-oxooctadecanoyl-CoA + NADPH + H(+) => (3R)-hydroxyoctadecanoyl-CoA + NADP(+) [RHEA:39151] PMID:12087109, PMID:25003994, PMID:17719544
  3-oxoeicosanoyl-CoA + NADPH + H(+) => (3R)-hydroxyeicosanoyl-CoA + NADP(+) [RHEA:39171] PMID:12087109, PMID:17719544
  3-oxodocosanoyl-CoA + NADPH + H(+) => (3R)-hydroxydocosanoyl-CoA + NADP(+) [RHEA:39183] PMID:17719544
  3-oxotetracosanoyl-CoA + NADPH + H(+) => (3R)-hydroxytetracosanoyl-CoA + NADP(+) [RHEA:39195] PMID:17719544
  3-oxohexacosanoyl-CoA + NADPH + H(+) => (3R)-hydroxyhexacosanoyl-CoA + NADP(+) [RHEA:39207] PMID:17719544
  Location: Endoplasmic reticulum membrane; Single-pass membrane protein
  Evidence for the pathway: experimental (PMID:12087109)
Member: Malonyl CoA-acyl carrier protein transacylase, mitochondrial, gene MCT1 (YOR221C), UniProt Q12283, EC 2.3.1.39
  holo-[ACP] + malonyl-CoA = malonyl-[ACP] + CoA [RHEA:41792] PMID:9388293
  Location: Mitochondrion
Member: 3-oxoacyl-[acyl-carrier-protein] reductase, gene OAR1 (YKL055C), UniProt P35731, EC 1.1.1.100
  a (3R)-hydroxyacyl-[ACP] + NADP(+) = a 3-oxoacyl-[ACP] + NADPH + H(+) [RHEA:17397]
  Location: Mitochondrion
  Function: Involved in biosynthesis of fatty acids in mitochondria.
Member: Very-long-chain (3R)-3-hydroxyacyl-CoA dehydratase PHS1, gene PHS1 (YJL097W), UniProt P40857, EC 4.2.1.134
  a very-long-chain (3R)-3-hydroxyacyl-CoA = a very-long-chain (2E)-enoyl-CoA + H2O [RHEA:45812] PMID:17719544, PMID:18272525
  (3R)-hydroxyeicosanoyl-CoA => (2E)-eicosenoyl-CoA + H2O [RHEA:39175] PMID:17719544
  (3R)-hydroxydocosanoyl-CoA => (2E)-docosenoyl-CoA + H2O [RHEA:39187] PMID:17719544
  (3R)-hydroxyoctadecanoyl-CoA => (2E)-octadecenoyl-CoA + H2O [RHEA:39155] PMID:17719544
  (3R)-hydroxytetracosanoyl-CoA => (2E)-tetracosenoyl-CoA + H2O [RHEA:39199] PMID:17719544
  (3R)-hydroxyhexacosanoyl-CoA => (2E)-hexacosenoyl-CoA + H2O [RHEA:39211] PMID:17719544
  (3R)-hydroxyhexadecanoyl-CoA => (2E)-hexadecenoyl-CoA + H2O [RHEA:39159] PMID:23416297
  Location: Endoplasmic reticulum membrane; Multi-pass membrane protein. Vacuole membrane; Multi-pass membrane protein
  Evidence for the pathway: experimental (PMID:17719544, PMID:18272525)
Member: Very-long-chain enoyl-CoA reductase, gene TSC13 (YDL015C), UniProt Q99190, EC 1.3.1.93
  a very-long-chain (2E)-enoyl-CoA + NADPH + H(+) => a very-long-chain 2,3-saturated fatty acyl-CoA + NADP(+) [RHEA:14473] PMID:11113186
  (2E)-octadecenoyl-CoA + NADPH + H(+) => octadecanoyl-CoA + NADP(+) [RHEA:35351] PMID:12087109, PMID:17719544
  (2E)-eicosenoyl-CoA + NADPH + H(+) => eicosanoyl-CoA + NADP(+) [RHEA:39179] PMID:17719544
  (2E)-docosenoyl-CoA + NADPH + H(+) => docosanoyl-CoA + NADP(+) [RHEA:39191] PMID:17719544
  (2E)-tetracosenoyl-CoA + NADPH + H(+) => tetracosanoyl-CoA + NADP(+) [RHEA:39203] PMID:17719544
  (2E)-hexacosenoyl-CoA + NADPH + H(+) => hexacosanoyl-CoA + NADP(+) [RHEA:39215] PMID:17719544
  Location: Endoplasmic reticulum membrane; Multi-pass membrane protein
  Function: Catalyzes the last of the four reactions of the long-chain fatty acids elongation cycle. This endoplasmic reticulum-bound enzymatic process, allows the addition of 2 carbons to the chain of long- and very long-chain fatty acids/VLCFAs per cycle. This enzyme reduces the trans-2,3-enoyl-CoA fatty acid intermediate to an acyl-CoA that can be further elongated by entering a new cycle of elongation. Thereby, it participates in the production of VLCFAs of different chain lengths that are involved in multiple biological processes as precursors of membrane lipids and lipid mediators. VLCFAs serve for instance as precursors for ceramide and sphingolipids. Required for normal biogenesis of piecemeal microautophagy of the nucleus (PMN) bleps and vesicles during nutrient stress.
  Evidence for the pathway: experimental (PMID:11113186)

Pathway: fatty acid biosynthesis (lipid metabolism) in Saccharomyces cerevisiae (strain ATCC 204508 / S288c) (Baker's yeast).
